# 3',5'-Cyclic diGMP
KEGG compound C16463
Also called: cdiGMP; 3',5'-Cyclic diguanylic acid; Bis-(3',5')-cyclic diGMP; Cyclic di-3',5'-guanylate

Properties
Formula: C20H24N10O14P2
Exact mass: 690.0949
Mol weight: 690.41

Reactions
2 GTP <=> 3',5'-Cyclic diGMP + 2 Diphosphate (R08057, EC 2.7.7.65)
3',5'-Cyclic diGMP + H2O <=> 5'-Phosphoguanylyl(3'->5')guanosine (R08991, EC 3.1.4.52)

Pathways
Two-component system (map02020)
Quorum sensing (map02024)
Biofilm formation - Pseudomonas aeruginosa (map02025)
Biofilm formation - Escherichia coli (map02026)
Cell cycle - Caulobacter (map04112)
Biofilm formation - Vibrio cholerae (map05111)

Cross-references
CAS: 61093-23-0
PubChem: 47205759
PDB-CCD: C2E[PDBj]
NIKKAJI: J687.951I
